# ZNF804A (zinc finger protein 804A)

Organism: Homo sapiens
Source: CollecTRI
Content: signed transcription factor to target gene interactions collected from curated and text-mined resources

Activated targets (5):
- ANKRD1 (ankyrin repeat domain 1): SIGNOR; PMID 23434502
- DDIT3 (DNA damage inducible transcript 3): SIGNOR; PMID 23434502
- INHBE (inhibin subunit beta E): SIGNOR; PMID 23434502
- NLGN4X (neuroligin 4 X-linked): GOA; PMID 27837918
- PIK3AP1 (phosphoinositide-3-kinase adaptor protein 1): SIGNOR; PMID 23434502

Repressed targets (3):
- BIRC3 (baculoviral IAP repeat containing 3): SIGNOR; PMID 23434502
- CLIC2 (CLIC family member 2): SIGNOR; PMID 23434502
- MGAM (maltase-glucoamylase): SIGNOR; PMID 23434502

Targets with no sign in the literature, counted as activated by default (2):
- PDE4B (phosphodiesterase 4B): ExTRI; PMID 22384243
- DRD2 (dopamine receptor D2): ExTRI, NTNU curated; PMID 22384243
